Published model iRS605_fixed: Nucleotides and nucleic acids
Organism: an organism that the file does not name
1 reaction.
The model file names no subsystems; reactions are grouped by the subsystem or pathway that their identifiers have in BiGG, VMH, KEGG or MetaCyc, so a group may be only a fragment of its pathway.

1. purine-nucleoside phosphorylase (nebularine) (PUNP8), EC 2.4.2.1
   H+ + Nebularine + Phosphate <=> Purine + alpha-D-Ribose 1-phosphate  (cytosol)